Protons
Magallana gigas, Comparative Toxicogenomics Database, MeSH D011522

Protons results in increased activity of protein:
- CAT (PMID 26760276)

Interactions in context:
- [Arsenicals co-treated with Protons] results in increased activity of CAT protein (PMID 26760276)

Effects on cell and tissue processes:
- [Arsenicals co-treated with Protons] results in increased glutathione derivative biosynthetic process, in Tissues (PMID 26760276)
- [Arsenicals co-treated with Protons] results in decreased one-carbon metabolic process, in Tissues (PMID 26760276)
- Protons results in decreased one-carbon metabolic process, in Tissues (PMID 26760276)
